# Pon3, paraoxonase 3 (Mus musculus)

Lipid-related gene in the LIPID MAPS Proteome Database (LMP004092). Gene ID 269823. UniProt Q62087.

Synonyms: 2810004E20; AI786302
Alternate names: serum paraoxonase/lactonase 3
Map Location: 6 A1 6 1.99 cM
EC Number: 3.1.1.2
Catalytic Activity: An aryl dialkyl phosphate + H(2)O = dialkyl phosphate + an aryl alcohol. {ECO:0000269 PubMed:15963993}.
Catalytic Activity: An N-acyl-L-homoserine lactone + H(2)O = an N- acyl-L-homoserine. {ECO:0000269 PubMed:15963993}.
Catalytic Activity: A phenyl acetate + H(2)O = a phenol + acetate. {ECO:0000269 PubMed:15963993}.
Cofactor: Name=Ca(2+); Xref=ChEBI:CHEBI:29108; Evidence={ECO:0000250}; Note=Binds 2 calcium ions per subunit. {ECO:0000250};
Function: Has low activity towards the organophosphate paraxon and aromatic carboxylic acid esters. Rapidly hydrolyzes lactones such as statin prodrugs (e.g. lovastatin). Hydrolyzes aromatic lactones and 5- or 6-member ring lactones with aliphatic substituents but not simple lactones or those with polar substituents (By similarity). {ECO:0000250}.
Ptm: Glycosylated. {ECO:0000250}.
Ptm: The signal sequence is not cleaved. {ECO:0000250}.
Similarity: Belongs to the paraoxonase family. {ECO:0000305}.
Subcellular Location: Secreted, extracellular space {ECO:0000250}.
Subunit: Homodimer. {ECO:0000250}.
KEGG pathways: Metabolic pathways
GO function: 3,4-dihydrocoumarin hydrolase activity (IEA); aryldialkylphosphatase activity (IEA); arylesterase activity (IEA); dihydrocoumarin hydrolase activity (IEA); metal ion binding (IEA)
GO process: coumarin catabolic process (IEA); phenylacetate catabolic process (IEA)
GO component: extracellular space (IEA); extracellular vesicular exosome (IEA); intracellular membrane-bounded organelle (IEA)
Domains: Arylesterase; Paraoxonase2; Six-bladed beta-propeller, TolB-like